Pathway figure: Carotenoids from Marine Microalgae as Antimelanoma Agents
Paper: Carotenoids from Marine Microalgae as Antimelanoma Agents. Christiane Adrielly Alves Ferraz, et al. Mar Drugs. 2022 Oct;20(10):618. PMC9604797, F2
Text mining of the figure suggests these Homo sapiens genes: CDK6, CDK4, PTEN, RB1, MDM2
Text mining of the figure suggests these Mus musculus genes: Poo, ras, Braf, di, Cdk6, Cdk4, Pten, Rb1, Mdm2

Caption: RAS/RAF/MEK signaling pathway in melanocytes, controlling cell cycle, cell proliferation and survival under normal conditions. In melanoma cells, mutations in RAS, BRAF, CDKN2A, p16, p14, p53 and PTEN cause constitutive activation of this pathway, resulting in excessive proliferative signaling.
